CUL3-ROC1 (Cullin 3-Roc1 ligase.)
Signalling relations curated in SPIKE. Organism: Homo sapiens.

- Complex with members: CUL3, RBX1
- Downstream: CUL3-ROC1 inhibits (-) NFE2L2 by ubiquitination [Li 2008, PMID 18694732]